# 5'-nucleotidase domain-containing protein 1 (gene NT5DC1, UniProt Q2TBU5, BMDBP00480)

Organism: Bos taurus
Type: enzyme
EC: 3.1.3.-
General function: Involved in hydrolase activity

## Associated metabolites
Magnesium